Regulon: Zur regulon
Organism: Delftia acidovorans SPH-1
Source: RegPrecise 3
Regulator type: Transcription factor
Regulation mode: repressor
Size: 4 genes in 1 operons
Method: comparative genomics reconstruction; positions are relative to the first gene's start codon
Biological process: Zinc homeostasis
Effector: Zinc ion, (Zn2+)
Regulator family: FUR
Regulator locus tag: Daci_3951
Regulog: Zur - Comamonadaceae

Regulated operons:
Operon zur-Aave_2810-COG4531-omr
  Site: ATAATGCAACCCGGTTGCGATAA at -72 (score 6.9)
  zur (Daci_3951): Zinc uptake regulation protein Zur
  Aave_2810 (Daci_3950): Conserved hypothetical protein
  COG4531 (Daci_3949): Predicted zinc-binding periplasmic protein
  omr (Daci_3948): Predicted zinc-regulated TonB-dependent outer membrane transporter
